L-leucine biosynthesis in Polaromonas sp. (strain JS666 / ATCC BAA-500)

Class: Amino-acid biosynthesis

Sub-pathway: L-leucine from 3-methyl-2-oxobutanoate
Step 1 of 4: 2-isopropylmalate synthase, gene leuA (Bpro_2322), UniProt Q12B47, EC 2.3.3.13
  3-methyl-2-oxobutanoate + acetyl-CoA + H2O = (2S)-2-isopropylmalate + CoA + H(+) [RHEA:21524]
  Cofactors: Mn(2+)
  Location: Cytoplasm
  Function: Catalyzes the condensation of the acetyl group of acetyl-CoA with 3-methyl-2-oxobutanoate (2-ketoisovalerate) to form 3-carboxy-3-hydroxy-4-methylpentanoate (2-isopropylmalate).
  Evidence for the pathway: by sequence model
Step 2 of 4: 3-isopropylmalate dehydratase large subunit, gene leuC (Bpro_3608), UniProt Q126M9, EC 4.2.1.33
  (2R,3S)-3-isopropylmalate = (2S)-2-isopropylmalate [RHEA:32287]
  Cofactors: [4Fe-4S] cluster
  Function: Catalyzes the isomerization between 2-isopropylmalate and 3-isopropylmalate, via the formation of 2-isopropylmaleate.
  Evidence for the pathway: by sequence model
Step 2 of 4: 3-isopropylmalate dehydratase small subunit, gene leuD (Bpro_3609), UniProt Q126M8, EC 4.2.1.33
  (2R,3S)-3-isopropylmalate = (2S)-2-isopropylmalate [RHEA:32287]
  Function: Catalyzes the isomerization between 2-isopropylmalate and 3-isopropylmalate, via the formation of 2-isopropylmaleate.
  Evidence for the pathway: by sequence model
